One subsystem of Recon3D, a genome-scale metabolic model of Homo sapiens, version 3.01: 340 reactions and 70 genes (part 2 of 3).

- Oxygen + H+ + NADPH + Palmitoyl Coenzyme A (N-C16:0 Coenzyme A) => 2 H2O + NADP+ + 7Z-Hexadecenoyl Coenzyme A in the cytosol. Stearoyl Coenzyme A 9-Desaturase (EC 1.14.19.1), encoded by SCD or SCD5.
- ATP + CoA + 7Z-Hexadecenoic Acid <=> AMP + Diphosphate + 7Z-Hexadecenoyl Coenzyme A in the cytosol. Long-Chain-Fatty-Acid Coenzyme A Ligase (EC 6.2.1.3), encoded by ACSL4 or ACSBG1 or ACSL3 or ACSBG2 or SLC27A2 or ACSL1 or ACSL6 or ACSL5.
- Oxygen + H+ + NADH + Myristoyl Coenzyme A => 2 H2O + NAD+ + Tetradecenoyl Coenzyme A (N-C14:1) in the cytosol. Desaturation of Myristic Acid to 9-Tetradecenoic Acid (EC 1.14.19.1), encoded by FADS2. PMID 10393134. GPR taken from Recon. Occurs in natural fats, e.g. Cottonseed oil Myristoleic acid is a monounsaturated fatty acid that represent approximately 0.3 - 0.7% of the total fatty acid composition of adipose tissue triacylglycerol in human. (PMID 10393134)
- Oxygen + H+ + NADPH + Myristoyl Coenzyme A => 2 H2O + NADP+ + 9E-Tetradecenoyl Coenzyme A in the cytosol. Stearoyl Coenzyme A 9-Desaturase (EC 1.14.19.1), encoded by SCD or SCD5.
- ATP + CoA + 9E-Tetradecenoic Acid (N-C14:1) <=> AMP + Diphosphate + 9E-Tetradecenoyl Coenzyme A in the cytosol. Long-Chain-Fatty-Acid Coenzyme A Ligase (EC 6.2.1.3), encoded by ACSL4 or ACSBG1 or ACSL3 or ACSBG2 or SLC27A2 or ACSL1 or ACSL6 or ACSL5.
- Oxygen + H+ + NADPH + Myristoyl Coenzyme A => 2 H2O + NADP+ + Cis-Myrist-7-Enoyl Coenzyme A in the cytosol. Stearoyl Coenzyme A 9-Desaturase (EC 1.14.19.1), encoded by SCD or SCD5.
- ATP + CoA + 7Z-Tetradecenoic Acid <=> AMP + Diphosphate + Cis-Myrist-7-Enoyl Coenzyme A in the cytosol. Long-Chain-Fatty-Acid Coenzyme A Ligase (EC 6.2.1.3), encoded by ACSL4 or ACSBG1 or ACSL3 or ACSBG2 or SLC27A2 or ACSL1 or ACSL6 or ACSL5.
- Oxygen + H+ + NADPH + Myristoyl Coenzyme A => 2 H2O + NADP+ + 5Z-Tetradecenoyl Coenzyme A in the cytosol. Stearoyl Coenzyme A 9-Desaturase (EC 1.14.19.1), encoded by SCD or SCD5.
- ATP + CoA + 5Z-Tetradecenoic Acid <=> AMP + Diphosphate + 5Z-Tetradecenoyl Coenzyme A in the cytosol. Long-Chain-Fatty-Acid Coenzyme A Ligase (EC 6.2.1.3), encoded by ACSL4 or ACSBG1 or ACSL3 or ACSBG2 or SLC27A2 or ACSL1 or ACSL6 or ACSL5.
- ATP + CoA + Dodecanoic Acid <=> AMP + Diphosphate + Lauroyl Coenzyme A in the cytosol. Long-Chain-Fatty-Acid Coenzyme A Ligase (EC 6.2.1.3), encoded by ACSL4 or ACSBG1 or ACSL3 or ACSBG2 or SLC27A2 or ACSL1 or ACSL6 or ACSL5.
- ATP + CoA + Decanoate (N-C10:0) <=> AMP + Diphosphate + Decanoyl Coenzyme A (N-C10:0 Coenzyme A) in the cytosol. Butyrate Coenzyme A Ligase (EC 6.2.1.2), encoded by ACSM3 or ACSM2B or ACSM1 or ACSM5 or ACSM2A or ACSM4.
- 20 H+ + 14 NADPH + Acetyl Coenzyme A + 7 Malonyl Coenzyme A => 6 H2O + 14 NADP+ + 7 CO2 + 8 CoA + Hexadecanoate (N-C16:0) in the cytosol. B-Ketoacyl Synthetase (Palmitate, N-C16:0) (EC 2.3.1.85), encoded by (FASN) or (FASN and ELOVL6) and (ELOVL5) and (ELOVL2). PMID 11756679, 15507492, 2669958.
- 3 H+ + 2 NADPH + Hexadecanoate (N-C16:0) + Malonyl Coenzyme A => H2O + 2 NADP+ + CO2 + CoA + Octadecanoate (N-C18:0) in the cytosol. Fas180 (EC 2.7.1.91), no gene assigned. PMID 22041191. taken from adipocyte model
- H+ + Acetyl-ACP + Malonyl-[Acyl-Carrier Protein] => CO2 + Acyl Carrier Protein + Acetoacetyl-ACP in the cytosol. Acyl-[Acyl-Carrier-Protein]:Malonyl-[Acyl-Carrier-Protein] C-Acyltransferase (Decarboxylating) Fatty Acid Biosynthesis (EC 2.3.1.85), encoded by FASN. PMID 11750882, 4452359, 6137188, 7567999, 7834997, 8962082.
- Propanoyl Coenzyme A + Acyl Carrier Protein => CoA + Propanoyl-ACP in the cytosol. Fatty-Acid Synthase (EC 2.3.1.85), encoded by FASN.
- H+ + Malonyl-[Acyl-Carrier Protein] + Propanoyl-ACP => CO2 + Acyl Carrier Protein + 3-Oxopentanoyl-ACP in the cytosol. Fatty-Acid Synthase (EC 2.3.1.85), encoded by FASN.
- H+ + NADPH + 3-Oxopentanoyl-ACP => NADP+ + 3-Hydroxypentanoyl-ACP in the cytosol. Fatty-Acid Synthase (EC 2.3.1.85), encoded by FASN.
- 3-Hydroxypentanoyl-ACP => H2O + (2E)-Pentenoyl-ACP in the cytosol. Fatty-Acid Synthase (EC 2.3.1.85), encoded by FASN.
- H+ + NADPH + (2E)-Pentenoyl-ACP => NADP+ + Pentanoyl-ACP in the cytosol. Fatty-Acid Synthase (EC 2.3.1.85), encoded by FASN.
- H+ + Malonyl-[Acyl-Carrier Protein] + Pentanoyl-ACP => CO2 + Acyl Carrier Protein + 3-Oxoheptanoyl-ACP in the cytosol. Fatty-Acid Synthase (EC 2.3.1.85), encoded by FASN.
- H+ + NADPH + 3-Oxoheptanoyl-ACP => NADP+ + 3-Hydroxyheptanoyl-ACP in the cytosol. Fatty-Acid Synthase (EC 2.3.1.85), encoded by FASN.
- 3-Hydroxyheptanoyl-ACP => H2O + (2E)-Heptenoyl-ACP in the cytosol. Fatty-Acid Synthase (EC 2.3.1.85), encoded by FASN.
- H+ + NADPH + (2E)-Heptenoyl-ACP => NADP+ + Heptanoyl-ACP in the cytosol. Fatty-Acid Synthase (EC 2.3.1.85), encoded by FASN.
- H+ + Malonyl-[Acyl-Carrier Protein] + Heptanoyl-ACP => CO2 + Acyl Carrier Protein + 3-Oxononanoyl-ACP in the cytosol. Fatty-Acid Synthase (EC 2.3.1.85), encoded by FASN.
- H+ + NADPH + 3-Oxononanoyl-ACP => NADP+ + 3-Hydroxynonanoyl-ACP in the cytosol. Fatty-Acid Synthase (EC 2.3.1.85), encoded by FASN.
- 3-Hydroxynonanoyl-ACP => H2O + (2E)-Nonenoyl-ACP in the cytosol. Fatty-Acid Synthase (EC 2.3.1.85), encoded by FASN.
- H+ + NADPH + (2E)-Nonenoyl-ACP => NADP+ + Nonanoyl-ACP in the cytosol. Fatty-Acid Synthase (EC 2.3.1.85), encoded by FASN.
- H+ + Malonyl-[Acyl-Carrier Protein] + Nonanoyl-ACP => CO2 + Acyl Carrier Protein + 3-Oxoundecanoyl-ACP in the cytosol. Fatty-Acid Synthase (EC 2.3.1.85), encoded by FASN.
- H+ + NADPH + 3-Oxoundecanoyl-ACP => NADP+ + 3-Hydroxyundecanoyl-ACP in the cytosol. Fatty-Acid Synthase (EC 2.3.1.85), encoded by FASN.
- 3-Hydroxyundecanoyl-ACP => H2O + (2E)-Undecenoyl-ACP in the cytosol. Fatty-Acid Synthase (EC 2.3.1.85), encoded by FASN.
- H+ + NADPH + (2E)-Undecenoyl-ACP => NADP+ + Undecanoyl-ACP in the cytosol. Fatty-Acid Synthase (EC 2.3.1.85), encoded by FASN.
- H+ + Malonyl-[Acyl-Carrier Protein] + Undecanoyl-ACP => CO2 + Acyl Carrier Protein + 3-Oxotridecanoyl-ACP in the cytosol. Fatty-Acid Synthase (EC 2.3.1.85), encoded by FASN.
- H+ + NADPH + 3-Oxotridecanoyl-ACP => NADP+ + 3-Hydroxytridecanoyl-ACP in the cytosol. Fatty-Acid Synthase (EC 2.3.1.85), encoded by FASN.
- 3-Hydroxytridecanoyl-ACP => H2O + (2E)-Tridecenoyl-ACP in the cytosol. Fatty-Acid Synthase (EC 2.3.1.85), encoded by FASN.
- H+ + NADPH + (2E)-Tridecenoyl-ACP => NADP+ + Tridecanoyl-ACP in the cytosol. Fatty-Acid Synthase (EC 2.3.1.85), encoded by FASN.
- H2O + Tridecanoyl-ACP => Acyl Carrier Protein + Tridecanoic Acid in the cytosol. Oleoyl-[Acyl-Carrier-Protein] Hydrolase (EC 3.1.2.14, 2.3.1.85), encoded by OLAH or FASN.
- ATP + CoA + Tridecanoic Acid <=> AMP + Diphosphate + Tridecanoyl Coenzyme A in the cytosol. Long-Chain-Fatty-Acid Coenzyme A Ligase (EC 6.2.1.3), encoded by ACSL4 or ACSBG1 or ACSL3 or ACSBG2 or SLC27A2 or ACSL1 or ACSL6 or ACSL5.
- H+ + Malonyl-[Acyl-Carrier Protein] + Tridecanoyl-ACP => CO2 + Acyl Carrier Protein + 3-Oxopentadecanoyl-ACP in the cytosol. Fatty-Acid Synthase (EC 2.3.1.85), encoded by FASN.
- H+ + NADPH + 3-Oxopentadecanoyl-ACP => NADP+ + 3-Hydroxypentadecanoyl-ACP in the cytosol. Fatty-Acid Synthase (EC 2.3.1.85), encoded by FASN.
- 3-Hydroxypentadecanoyl-ACP => H2O + (2E)-Pentadecenoyl-ACP in the cytosol. Fatty-Acid Synthase (EC 2.3.1.85), encoded by FASN.
- H+ + NADPH + (2E)-Pentadecenoyl-ACP => NADP+ + Pentadecanoyl-ACP in the cytosol. Fatty-Acid Synthase (EC 2.3.1.85), encoded by FASN.
- H2O + Pentadecanoyl-ACP => Acyl Carrier Protein + Pentadecanoic Acid in the cytosol. Oleoyl-[Acyl-Carrier-Protein] Hydrolase (EC 3.1.2.14, 2.3.1.85), encoded by OLAH or FASN.
- H+ + Malonyl-[Acyl-Carrier Protein] + Pentadecanoyl-ACP => CO2 + Acyl Carrier Protein + 3-Oxoheptadecanoyl-ACP in the cytosol. Fatty-Acid Synthase (EC 2.3.1.85), encoded by FASN.
- H+ + NADPH + 3-Oxoheptadecanoyl-ACP => NADP+ + 3-Hydroxyheptadecanoyl-ACP in the cytosol. Fatty-Acid Synthase (EC 2.3.1.85), encoded by FASN.
- 3-Hydroxyheptadecanoyl-ACP => H2O + (2E)-Heptadecenoyl-ACP in the cytosol. Fatty-Acid Synthase (EC 2.3.1.85), encoded by FASN.
- H+ + NADPH + (2E)-Heptadecenoyl-ACP => NADP+ + Heptadecanoyl-ACP in the cytosol. Fatty-Acid Synthase (EC 2.3.1.85), encoded by FASN.
- H2O + Heptadecanoyl-ACP => Acyl Carrier Protein + Margaric Acid in the cytosol. Oleoyl-[Acyl-Carrier-Protein] Hydrolase (EC 3.1.2.14, 2.3.1.85), encoded by OLAH or FASN.
- (R)-3-Hydroxybutanoyl-ACP => H2O + But-2-Enoyl-ACP in the cytosol. (3R)-3-Hydroxybutanoyl-[Acyl-Carrier-Protein] Hydro-Lyase Fatty Acid Biosynthesis (EC 2.3.1.85), encoded by FASN. PMID 6137188, 8962082.
- NADP+ + Butyryl-ACP => H+ + NADPH + But-2-Enoyl-ACP in the cytosol. Butyryl-[Acyl-Carrier Protein]:Malonyl Coenzyme A C-Acyltransferase (Decarboxylating, Oxoacyl- And Enoyl-Reducing And Thioester-Hydrolysing) Fatty Acid Biosynthesis (EC 2.1.3.85), encoded by FASN.
- NADP+ + (R)-3-Hydroxybutanoyl-ACP => H+ + NADPH + Acetoacetyl-ACP in the cytosol. (3R)-3-Hydroxybutanoyl-[Acyl-Carrier Protein]:NADP+ Oxidoreductase Fatty Acid Biosynthesis (EC 2.3.1.85), encoded by FASN. PMID 11750882, 4452359, 6137188, 7567999, 7834997, 8962082.
- NADP+ + (R)-3-Hydroxydecanoyl-ACP => H+ + NADPH + 3-Oxodecanoyl-ACP in the cytosol. (3R)-3-Hydroxydecanoyl-[Acyl-Carrier-Protein]:NADP+ Oxidoreductase Fatty Acid Biosynthesis (EC 2.3.1.85), encoded by FASN. PMID 11750882, 4452359, 6137188, 7567999, 7834997, 8962082.
- (R)-3-Hydroxydecanoyl-ACP => H2O + (2E)-Decenoyl-ACP in the cytosol. (3R)-3-Hydroxybutanoyl-[Acyl-Carrier-Protein] Hydro-Lyase Fatty Acid Biosynthesis (EC 2.3.1.85), encoded by FASN. PMID 7567999.
- NADP+ + (R)-3-Hydroxyoctanoyl-ACP => H+ + NADPH + 3-Oxooctanoyl-ACP in the cytosol. (3R)-3-Hydroxyoctanoyl-[Acyl-Carrier-Protein]:NADP+ Oxidoreductase Fatty Acid Biosynthesis (EC 2.3.1.85), encoded by FASN. PMID 11750882, 4452359, 6137188, 7567999, 7834997, 8962082.
- (R)-3-Hydroxyoctanoyl-ACP => H2O + (2E)-Octenoyl-ACP in the cytosol. (3R)-3-Hydroxybutanoyl-[Acyl-Carrier-Protein] Hydro-Lyase (EC 2.3.1.85), encoded by FASN. PMID 7567999.
- NADP+ + (R)-3-Hydroxypalmitoyl-ACP => H+ + NADPH + 3-Oxohexadecanoyl-ACP in the cytosol. (3R)-3-Hydroxypalmitoyl-[Acyl-Carrier-Protein]:NADP+ Oxidoreductase Fatty Acid Biosynthesis (EC 2.3.1.85), encoded by FASN. PMID 11750882, 4452359, 6137188, 7567999, 7834997, 8962082.
- (R)-3-Hydroxypalmitoyl-ACP => H2O + (2E)-Hexadecenoyl-ACP in the cytosol. (3R)-3-Hydroxypalmitoyl-[Acyl-Carrier-Protein] Hydro-Lyase Fatty Acid Biosynthesis (EC 2.3.1.85), encoded by FASN. PMID 7567999.
- NADP+ + (R)-3-Hydroxytetradecanoyl-ACP => NADPH + 3-Oxotetradecanoyl-ACP in the cytosol. (3R)-3-Hydroxytetradecanoyl-[Acyl-Carrier-Protein]:NADP+ Oxidoreductase Fatty Acid Biosynthesis (EC 2.3.1.85), encoded by FASN. PMID 11750882, 4452359, 6137188, 7567999, 7834997, 8962082.
- (R)-3-Hydroxytetradecanoyl-ACP => H2O + (2E)-Tetradecenoyl-ACP in the cytosol. (3R)-3-Hydroxypalmitoyl-[Acyl-Carrier-Protein] Hydro-Lyase Fatty Acid Biosynthesis (EC 2.3.1.85), encoded by FASN. PMID 7567999.
- NADP+ + Dodecanoyl-ACP (N-C12:0ACP) => H+ + NADPH + (2E)-Dodecenoyl-ACP in the cytosol. Dodecanoyl-[Acyl-Carrier Protein]: Malonyl Coenzyme A C-Acyltransferase (Decarboxylating, Oxoacyl- And Enoyl-Reducing And Thioester-Hydrolysing) Fatty Acid Biosynthesis (EC 2.3.1.85), encoded by FASN. PMID 7567999.
- H+ + Dodecanoyl-ACP (N-C12:0ACP) + Malonyl-[Acyl-Carrier Protein] => CO2 + Acyl Carrier Protein + 3-Oxotetradecanoyl-ACP in the cytosol. Dodecanoyl-[Acyl-Carrier-Protein]:Malonyl-[Acyl-Carrier-Protein] C-Acyltransferase (Decarboxylating) Fatty Acid Biosynthesis (EC 2.3.1.85), encoded by FASN. PMID 11750882, 4452359, 6137188, 7567999, 7834997, 8962082.
- H+ + Malonyl-[Acyl-Carrier Protein] + Butyryl-ACP => CO2 + Acyl Carrier Protein + 3-Oxohexanoyl-ACP in the cytosol. Butyryl-[Acyl-Carrier Protein]:Malonyl-[Acyl-Carrier-Protein] C-Acyltransferase (Decarboxylating) Fatty Acid Biosynthesis (EC 2.3.1.85), encoded by FASN. PMID 11750882, 4452359, 6137188, 7567999, 7834997, 8962082.
- NADP+ + D-3-Hydroxyhexanoyl-ACP => H+ + NADPH + 3-Oxohexanoyl-ACP in the cytosol. (3R)-3-Hydroxyhexanoyl-[Acyl-Carrier-Protein]:NADP+ Oxidoreductase Fatty Acid Biosynthesis (EC 2.3.1.85), encoded by FASN. PMID 11750882, 4452359, 6137188, 7567999, 7834997, 8962082.
- D-3-Hydroxyhexanoyl-ACP => H2O + (2E)-Hexenoyl-ACP in the cytosol. (3R)-3-Hydroxybutanoyl-[Acyl-Carrier-Protein] Hydro-Lyase Fatty Acid Biosynthesis (EC 2.3.1.85), encoded by FASN. PMID 7567999.
- NADP+ + Hexanoyl-ACP => H+ + NADPH + (2E)-Hexenoyl-ACP in the cytosol. Hexanoyl-[Acyl-Carrier Protein]:Oxoacyl- And Enoyl-Reducing And Thioester-Hydrolysing) Fatty Acid Biosynthesis (EC 2.3.1.85), encoded by FASN. PMID 7567999.
- H+ + Malonyl-[Acyl-Carrier Protein] + Hexanoyl-ACP => CO2 + Acyl Carrier Protein + 3-Oxooctanoyl-ACP in the cytosol. Hexanoyl-[Acyl-Carrier Protein]:Malonyl-[Acyl-Carrier-Protein] C-Acyltransferase (Decarboxylating) Fatty Acid Biosynthesis (EC 2.3.1.85), encoded by FASN. PMID 11750882, 4452359, 6137188, 7567999, 7834997, 8962082.
- NADP+ + Octanoyl-ACP => H+ + NADPH + (2E)-Octenoyl-ACP in the cytosol. Octanoyl-[Acyl-Carrier Protein]:Malonyl Coenzyme A C-Acyltransferase (Decarboxylating, Oxoacyl- And Enoyl-Reducing And Thioester-Hydrolysing) Fatty Acid Biosynthesis (EC 2.3.1.85), encoded by FASN. PMID 7567999.
- H+ + Malonyl-[Acyl-Carrier Protein] + Octanoyl-ACP => CO2 + Acyl Carrier Protein + 3-Oxodecanoyl-ACP in the cytosol. Octanoyl-[Acyl-Carrier Protein]:Malonyl-[Acyl-Carrier-Protein] C-Acyltransferase (Decarboxylating) Fatty Acid Biosynthesis (EC 2.3.1.85), encoded by FASN. PMID 11750882, 4452359, 6137188, 7567999, 7834997, 8962082.
- NADP+ + Decanoyl-ACP => H+ + NADPH + (2E)-Decenoyl-ACP in the cytosol. Decanoyl-[Acyl-Carrier Protein]:Malonyl Coenzyme A C-Acyltransferase (Decarboxylating, Oxoacyl- And Enoyl-Reducing And Thioester-Hydrolysing) Fatty Acid Biosynthesis (EC 2.3.1.85), encoded by FASN. PMID 7567999.
- H+ + Malonyl-[Acyl-Carrier Protein] + Decanoyl-ACP => CO2 + Acyl Carrier Protein + 3-Oxododecanoyl-ACP in the cytosol. Decanoyl-[Acyl-Carrier Protein]:Malonyl-[Acyl-Carrier-Protein] C-Acyltransferase (Decarboxylating) Fatty Acid Biosynthesis (EC 2.3.1.85), encoded by FASN. PMID 11750882, 4452359, 6137188, 7567999, 7834997, 8962082.
- NADP+ + D-3-Hydroxydodecanoyl-ACP => H+ + NADPH + 3-Oxododecanoyl-ACP in the cytosol. (3R)-3-Hydroxydodecanoyl-[Acyl-Carrier-Protein]:NADP+ Oxidoreductase Fatty Acid Biosynthesis (EC 2.3.1.85), encoded by FASN. PMID 11750882, 4452359, 6137188, 7567999, 7834997, 8962082.
- D-3-Hydroxydodecanoyl-ACP => H2O + (2E)-Dodecenoyl-ACP in the cytosol. (3R)-3-Hydroxybutanoyl-[Acyl-Carrier-Protein] Hydro-Lyase Fatty Acid Biosynthesis (EC 2.3.1.85), encoded by FASN. PMID 7567999.
- NADP+ + Myristoyl-ACP (N-C14:0ACP) => H+ + NADPH + (2E)-Tetradecenoyl-ACP in the cytosol. Tetradecanoyl-[Acyl-Carrier Protein]:Malonyl Coenzyme A C-Acyltransferase (Decarboxylating, Oxoacyl- And Enoyl-Reducing And Thioester-Hydrolysing) Fatty Acid Biosynthesis (EC 2.3.1.85), encoded by FASN. PMID 7567999.
- H+ + Myristoyl-ACP (N-C14:0ACP) + Malonyl-[Acyl-Carrier Protein] => CO2 + Acyl Carrier Protein + 3-Oxohexadecanoyl-ACP in the cytosol. Tetradecanoyl-[Acyl-Carrier Protein]:Malonyl-[Acyl-Carrier-Protein] C-Acyltransferase (Decarboxylating) Fatty Acid Biosynthesis (EC 2.3.1.85), encoded by FASN. PMID 11750882, 4452359, 6137188, 7567999, 7834997, 8962082.
- NADP+ + Palmitoyl-ACP (N-C16:0ACP) => H+ + NADPH + (2E)-Hexadecenoyl-ACP in the cytosol. Hexadecanoyl-[Acyl-Carrier Protein:Malonyl Coenzyme A C-Acyltransferase (Decarboxylating, Oxoacyl- And Enoyl-Reducing And Thioester-Hydrolysing) Fatty Acid Biosynthesis (EC 2.3.1.85), encoded by FASN. PMID 7567999.
- H+ + Palmitoyl-ACP (N-C16:0ACP) + Malonyl-[Acyl-Carrier Protein] => CO2 + Acyl Carrier Protein + 3-Oxostearoyl-ACP in the cytosol. 3-Oxoacyl-Acp Synthase, Mitochondrial Polyunsaturated Fatty Acid Biosynthesis (EC 2.3.1.85), encoded by OXSM. PMID 11750882, 4452359, 6137188, 7567999, 7834997, 8962082.
- H+ + NADPH + 3-Oxostearoyl-ACP => NADP+ + 3-Hydroxystearoyl-ACP in the cytosol. Fatty Acid Synthase Polyunsaturated Fatty Acid Biosynthesis (EC 2.3.1.85), encoded by FASN. PMID 11750882, 4452359, 6137188, 7567999, 7834997, 8962082.
- 3-Hydroxystearoyl-ACP => H2O + (2E)-Octadecenoyl-ACP in the cytosol. Fatty Acid Synthase Polyunsaturated Fatty Acid Biosynthesis (EC 2.3.1.85), encoded by FASN. PMID 7567999.
- H+ + NADPH + (2E)-Octadecenoyl-ACP => NADP+ + Stearoyl-ACP in the cytosol. Fatty Acid Synthase Polyunsaturated Fatty Acid Biosynthesis (EC 2.3.1.85), encoded by FASN. PMID 7567999.
- H2O + Stearoyl-ACP => Acyl Carrier Protein + Stearidonic Acid C18:4, N-3 in the cytosol. Oleoyl-Acp Hydrolase (EC 2.3.1.85), encoded by OLAH. PMID 7567999.
- H2O + Stearoyl Coenzyme A (N-C18:0 Coenzyme A) <=> H+ + CoA + Octadecanoate (N-C18:0) in the mitochondrion. Palmitoyl Coenzyme A Hydrolase (EC 3.1.2.2), encoded by ACOT2 or ACOT7. PMID 10092594, 10578051, 16103133, 16940157, 9153233.
- H2O + Stearoyl Coenzyme A (N-C18:0 Coenzyme A) <=> H+ + CoA + Octadecanoate (N-C18:0) in the peroxisome. Palmitoyl Coenzyme A Hydrolase (EC 3.1.2.2), encoded by ACOT8 or ACOT4 or BAAT. PMID 10092594, 10578051, 16103133, 16940157, 9153233. IT - fixed proton
- H+ + Malonyl Coenzyme A + Arachidoyl Coenzyme A => CO2 + CoA + 3-Oxodocosanoyl Coenzyme A in the extracellular space. RE0569, encoded by LOXL2. PMID 10479480.
- H+ + NADPH + (2E)-Docosenoyl Coenzyme A <=> NADP+ + Docosanoyl Coenzyme A in the nucleus. RE0572 (EC 1.3.1.93), encoded by CINP. PMID 10479480.
- H+ + Docosanoyl Coenzyme A + Malonyl Coenzyme A => CoA + CO2 + 3-Oxotetracosanoyl Coenzyme A in the nucleus. RE0573 (EC 2.3.1.199), encoded by HIRIP3. PMID 10479480.
- H2O + Arachidoyl Coenzyme A <=> H+ + CoA + Arachidic Acid in the mitochondrion. Palmitoyl Coenzyme A Hydrolase (EC 3.1.2.2), encoded by ACOT2 or ACOT7. PMID 10092594, 10578051, 16103133, 16940157, 9153233.
- H2O + Arachidoyl Coenzyme A <=> H+ + CoA + Arachidic Acid in the peroxisome. Palmitoyl Coenzyme A Hydrolase (EC 3.1.2.2), encoded by ACOT8 or ACOT4 or BAAT. PMID 10092594, 10578051, 16103133, 16940157, 9153233. IT - fixed proton
- H2O + Docosanoyl Coenzyme A <=> H+ + CoA + Docosanoic Acid in the mitochondrion. Palmitoyl Coenzyme A Hydrolase (EC 3.1.2.2), encoded by ACOT2 or ACOT7. PMID 10092594, 10578051, 16103133, 16940157, 9153233.
- H2O + Docosanoyl Coenzyme A <=> H+ + CoA + Docosanoic Acid in the peroxisome. Palmitoyl Coenzyme A Hydrolase (EC 3.1.2.2), encoded by ACOT8 or ACOT4 or BAAT. PMID 10092594, 10578051, 16103133, 16940157, 9153233. IT - fixed proton
- H2O + Tetracosanoyl Coenzyme A <=> H+ + CoA + Lignocerate in the mitochondrion. Palmitoyl Coenzyme A Hydrolase (EC 3.1.2.2), encoded by ACOT2 or ACOT7. PMID 10092594, 10578051, 16103133, 16940157, 9153233.
- Tetracosanoyl Coenzyme A + H2O <=> H+ + CoA + Lignocerate in the peroxisome. Palmitoyl Coenzyme A Hydrolase (EC 3.1.2.2), encoded by ACOT8 or ACOT4 or BAAT. PMID 10092594, 10578051, 16103133, 16940157, 9153233. IT - fixed proton
- H+ + Palmitoyl Coenzyme A (N-C16:0 Coenzyme A) + Malonyl Coenzyme A => CoA + CO2 + 3-Oxooctadecanoyl Coenzyme A in the lysosome. RE0580 (EC 2.3.1.199), encoded by CTSA. PMID 10479480.
- H+ + Palmitoyl Coenzyme A (N-C16:0 Coenzyme A) + Malonyl Coenzyme A => CO2 + CoA + 3-Oxooctadecanoyl Coenzyme A in the endoplasmic reticulum. RE0580 (EC 2.3.1.199), encoded by ELOVL1 or ELOVL6 or ELOVL5 or ELOVL2. PMID 10479480. IT - corrected h[r]
- H+ + NADPH + 3-Oxooctadecanoyl Coenzyme A <=> NADP+ + 3-Hydroxyoctadecanoyl Coenzyme A in the endoplasmic reticulum. RE0581 (EC 1.1.1.211, 1.1.1.330), encoded by ELOVL1. PMID 10479480.
- 3-Hydroxyoctadecanoyl Coenzyme A <=> H2O + (2E)-Octadecenoyl Coenzyme A in the nucleus. RE0582 (EC 4.2.1.134), encoded by HIRIP3. PMID 10479480.
- H+ + NADPH + (2E)-Octadecenoyl Coenzyme A <=> NADP+ + Stearoyl Coenzyme A (N-C18:0 Coenzyme A) in the nucleus. RE0583 (EC 1.3.1, 1.3.1.38, 1.3.1.93), encoded by ANAPC11. PMID 10479480.
- H+ + Malonyl Coenzyme A + Palmitoleyl Coenzyme A => CO2 + CoA + 3-Oxo-Cis-9-Octadecenoyl Coenzyme A in the endoplasmic reticulum. RE3241 (EC 2.3.1.16), encoded by ELOVL1 or ELOVL6 or ELOVL5 or ELOVL2. PMID 10970790.
- H+ + NADPH + 3-Oxo-Cis-9-Octadecenoyl Coenzyme A <=> NADP+ + 3(S)-Hydroxy-Cis-9-Octadecenoyl Coenzyme A in the endoplasmic reticulum. RE3242 (EC 4.2.1.17), encoded by ELOVL1. PMID 10970790.
- 3(S)-Hydroxy-Cis-9-Octadecenoyl Coenzyme A <=> H2O + Trans,Cis-2,9-Octadecadienoyl Coenzyme A in the endoplasmic reticulum. RE3243 (EC 4.2.1.17), encoded by ELOVL1. PMID 10970790, 11567032, 2114179.
- H+ + NADPH + Trans,Cis-2,9-Octadecadienoyl Coenzyme A <=> NADP+ + Octadecenoyl Coenzyme A (N-C18:1 Coenzyme A) in the endoplasmic reticulum. RE3244, encoded by ELOVL1. PMID 10970790.
- H+ + Malonyl Coenzyme A + Octadecenoyl Coenzyme A (N-C18:1 Coenzyme A) => CO2 + CoA + 3-Oxo-11-Cis-Eicosenoyl Coenzyme A in the endoplasmic reticulum. RE3224, encoded by ELOVL1 or ELOVL6 or ELOVL5 or ELOVL2. PMID 10970790.
- H+ + NADPH + 3-Oxo-11-Cis-Eicosenoyl Coenzyme A <=> NADP+ + 3(S)-Hydroxy-11-Cis-Eicosenoyl Coenzyme A in the endoplasmic reticulum. RE3227, encoded by ELOVL1. PMID 10970790.
- 3(S)-Hydroxy-11-Cis-Eicosenoyl Coenzyme A <=> H2O + Trans,Cis-2,11-Eicosadienoyl Coenzyme A in the endoplasmic reticulum. RE3228, encoded by ELOVL1. PMID 10970790.
- H+ + NADPH + Trans,Cis-2,11-Eicosadienoyl Coenzyme A <=> NADP+ + 11Z-Eicosenoyl Coenzyme A in the endoplasmic reticulum. RE3229, encoded by ELOVL1. PMID 10970790.
- H+ + Malonyl Coenzyme A + 11Z-Eicosenoyl Coenzyme A => CO2 + CoA + 3-Oxo-13Cis-Docosenoyl Coenzyme A in the endoplasmic reticulum. RE3225, encoded by ELOVL1 or ELOVL6 or ELOVL5 or ELOVL2. PMID 10970790.
- H+ + NADPH + 3-Oxo-13Cis-Docosenoyl Coenzyme A <=> NADP+ + 3(S)-Hydroxy-13Cis-Docosenoyl Coenzyme A in the endoplasmic reticulum. RE3230, encoded by ELOVL1. PMID 10970790.
- 3(S)-Hydroxy-13Cis-Docosenoyl Coenzyme A <=> H2O + Trans,Cis-2,13-Docosadienoyl Coenzyme A in the endoplasmic reticulum. RE3231, encoded by ELOVL1. PMID 10970790.
- H+ + NADPH + Trans,Cis-2,13-Docosadienoyl Coenzyme A <=> NADP+ + Docosenoyl Coenzyme A in the endoplasmic reticulum. RE3232, encoded by ELOVL1. PMID 10970790.
- H+ + Malonyl Coenzyme A + Docosenoyl Coenzyme A => CO2 + CoA + 3-Oxo-Cis-15-Tetracosaenoyl Coenzyme A in the endoplasmic reticulum. RE3226, encoded by ELOVL1 or ELOVL6 or ELOVL5 or ELOVL2. PMID 10970790.
- H+ + NADPH + 3-Oxo-Cis-15-Tetracosaenoyl Coenzyme A <=> NADP+ + 3(S)-Hydroxy-Cis-15-Tetracosaenoyl Coenzyme A in the endoplasmic reticulum. RE3234 (EC 1.1.1.35), encoded by ELOVL1. PMID 10970790.
- 3(S)-Hydroxy-Cis-15-Tetracosaenoyl Coenzyme A <=> H2O + Trans,Cis-2,15-Tetracosadienoyl Coenzyme A in the endoplasmic reticulum. RE3235 (EC 1.1.1.35), encoded by ELOVL1. PMID 10970790.
- H+ + NADPH + Trans,Cis-2,15-Tetracosadienoyl Coenzyme A <=> NADP+ + Cis-15-Tetracosenoyl Coenzyme A in the endoplasmic reticulum. RE3236, encoded by ELOVL1. PMID 10970790.
- ATP + CoA + Nervonic Acid <=> AMP + Diphosphate + Cis-15-Tetracosenoyl Coenzyme A in the endoplasmic reticulum. Long-Chain-Fatty-Acid Coenzyme A Ligase (EC 6.2.1.3), encoded by ACSL4 or ACSBG1 or ACSL3 or ACSBG2 or SLC27A2 or ACSL1 or ACSL6 or ACSL5.
- ATP + CoA + 13-Docosenoate <=> AMP + Diphosphate + Docosenoyl Coenzyme A in the endoplasmic reticulum. Long-Chain-Fatty-Acid Coenzyme A Ligase (EC 6.2.1.3), encoded by ACSL4 or ACSBG1 or ACSL3 or ACSBG2 or SLC27A2 or ACSL1 or ACSL6 or ACSL5.
- ATP + CoA + 11-Cis-Eicosenoate <=> AMP + Diphosphate + 11Z-Eicosenoyl Coenzyme A in the endoplasmic reticulum. Long-Chain-Fatty-Acid Coenzyme A Ligase (EC 6.2.1.3), encoded by ACSL4 or ACSBG1 or ACSL3 or ACSBG2 or SLC27A2 or ACSL1 or ACSL6 or ACSL5.
- ATP + CoA + Butyrate <=> AMP + Diphosphate + Butanoyl Coenzyme A in the cytosol. Carboxylic Acid:Coa Ligase (AMP-Forming) (EC 6.2.1.2), encoded by ACSM3 or ACSM2B or ACSM1 or ACSM5 or ACSM2A or ACSM4.
- ATP + CoA + Valeric Acid <=> AMP + Diphosphate + Pentanoyl Coenzyme A in the cytosol. Butyrate Coenzyme A Ligase (EC 6.2.1.2), encoded by ACSM3 or ACSM2B or ACSM1 or ACSM5 or ACSM2A or ACSM4.
- ATP + CoA + Caproic Acid <=> AMP + Diphosphate + Hexanoyl Coenzyme A (N-C6:0Coenzyme A) in the cytosol. Butyrate Coenzyme A Ligase (EC 6.2.1.2), encoded by ACSM3 or ACSM2B or ACSM1 or ACSM5 or ACSM2A or ACSM4.
- ATP + CoA + Heptylic Acid <=> AMP + Diphosphate + Heptanoyl Coenzyme A in the cytosol. Butyrate Coenzyme A Ligase (EC 6.2.1.2), encoded by ACSM3 or ACSM2B or ACSM1 or ACSM5 or ACSM2A or ACSM4.
- ATP + CoA + Nonanoic Acid <=> AMP + Diphosphate + Nonanoyl Coenzyme A in the cytosol. Butyrate Coenzyme A Ligase (EC 6.2.1.2), encoded by ACSM3 or ACSM2B or ACSM1 or ACSM5 or ACSM2A or ACSM4.
- ATP + CoA + Undecylic Acid <=> AMP + Diphosphate + Undecanoyl Coenzyme A in the cytosol. Butyrate Coenzyme A Ligase (EC 6.2.1.2), encoded by ACSM3 or ACSM2B or ACSM1 or ACSM5 or ACSM2A or ACSM4.
- ATP + CoA + 10Z-Heptadecenoic Acid <=> AMP + Diphosphate + 10Z-Heptadecenoyl Coenzyme A in the cytosol. Long-Chain-Fatty-Acid Coenzyme A Ligase (EC 6.2.1.3), encoded by ACSL4 or ACSBG1 or ACSL3 or ACSBG2 or SLC27A2 or ACSL1 or ACSL6 or ACSL5.
- ATP + CoA + 9Z-Heptadecenoic Acid <=> AMP + Diphosphate + 9Z-Heptadecenoyl Coenzyme A in the cytosol. Long-Chain-Fatty-Acid Coenzyme A Ligase (EC 6.2.1.3), encoded by ACSL4 or ACSBG1 or ACSL3 or ACSBG2 or SLC27A2 or ACSL1 or ACSL6 or ACSL5.
- ATP + CoA + Nonadecanoic Acid <=> AMP + Diphosphate + Nonadecanoyl Coenzyme A in the cytosol. Long-Chain-Fatty-Acid Coenzyme A Ligase (EC 6.2.1.3), encoded by ACSL4 or ACSBG1 or ACSL3 or ACSBG2 or SLC27A2 or ACSL1 or ACSL6 or ACSL5.

Subsystem: Fatty acid synthesis